MNXR204582: reaction in the MetaNetX namespace

Reaction: diphosphate + CO2 + demethylphylloquinone = 1,4-dihydroxy-2-naphthoate + (E)-3,7,11,15-tetramethylhexadec-2-en-1-yl diphosphate
Not balanced or not checked.

The same reaction in each source database:
- VMH DHNAOPT: Phytyl diphosphate + 1,4-Dihydroxy-2-naphthoate => h + Carbon dioxide + Diphosphate + Demethylphylloquinone
